Reaction: 2,2'-iminodipropanoate:NAD+ oxidoreductase (L-alanine-forming)
KEGG reaction R00398

Equation
Alanopine + NAD+ + H2O <=> L-Alanine + Pyruvate + NADH + H+

Compounds
* H2O (C00001, H2O)
* NAD+ (C00003, C21H28N7O14P2)
* NADH (C00004, C21H29N7O14P2)
* Pyruvate (C00022, C3H4O3)
* L-Alanine (C00041, C3H7NO2)
* H+ (C00080, H)
* Alanopine (C03210, C6H11NO4)

Substrate-product pairs
* NAD+ / NADH (RC00001)
* L-Alanine / Alanopine (RC00283)
* Pyruvate / Alanopine (RC00581)

Enzymes
* alanopine dehydrogenase (EC 1.5.1.17)

Cross-references
* RHEA: 17592
